Ubiquinone biosynthesis in Neisseria meningitidis serogroup A / serotype 4A (strain DSM 15465 / Z2491)

Class: Cofactor biosynthesis

Member: 4-hydroxybenzoate octaprenyltransferase, gene ubiA (NMA0945), UniProt Q9JV93, EC 2.5.1.39
  all-trans-octaprenyl diphosphate + 4-hydroxybenzoate = 4-hydroxy-3-(all-trans-octaprenyl)benzoate + diphosphate [RHEA:27782]
  Cofactors: Mg(2+)
  Location: Cell inner membrane; Multi-pass membrane protein
  Evidence for the pathway: by sequence model
Member: 3-octaprenyl-4-hydroxybenzoate carboxy-lyase, gene ubiD (NMA1952), UniProt Q9JT68, EC 4.1.1.98
  a 4-hydroxy-3-(all-trans-polyprenyl)benzoate + H(+) = a 2-(all-trans-polyprenyl)phenol + CO2 [RHEA:41680]
  Cofactors: prenylated FMN, Mn(2+)
  Location: Cell membrane; Peripheral membrane protein
  Evidence for the pathway: by sequence model
Member: Ubiquinone/menaquinone biosynthesis C-methyltransferase UbiE, gene ubiE (NMA0956), UniProt Q9JV83, EC 2.1.1.163, 2.1.1.201
  a 2-demethylmenaquinol + S-adenosyl-L-methionine = a menaquinol + S-adenosyl-L-homocysteine + H(+) [RHEA:42640]
  a 2-methoxy-6-(all-trans-polyprenyl)benzene-1,4-diol + S-adenosyl-L-methionine = a 5-methoxy-2-methyl-3-(all-trans-polyprenyl)benzene-1,4-diol + S-adenosyl-L-homocysteine + H(+) [RHEA:28286]
  Evidence for the pathway: by sequence model
Member: Ubiquinone biosynthesis O-methyltransferase, gene ubiG (NMA0410), UniProt Q9JWE6, EC 2.1.1.222, 2.1.1.64
  a 3-demethylubiquinol + S-adenosyl-L-methionine = a ubiquinol + S-adenosyl-L-homocysteine + H(+) [RHEA:44380]
  a 3-(all-trans-polyprenyl)benzene-1,2-diol + S-adenosyl-L-methionine = a 2-methoxy-6-(all-trans-polyprenyl)phenol + S-adenosyl-L-homocysteine + H(+) [RHEA:31411]
  Function: O-methyltransferase that catalyzes the 2 O-methylation steps in the ubiquinone biosynthetic pathway.
  Evidence for the pathway: by sequence model
Regulator: Probable protein kinase UbiB, gene ubiB (NMA0741), UniProt Q9JVQ5, EC 2.7.-.-
  Location: Cell inner membrane; Multi-pass membrane protein
  Function: Is probably a protein kinase regulator of UbiI activity which is involved in aerobic coenzyme Q (ubiquinone) biosynthesis.
